N-(2(R)-2-(hydroxamidocarbonylmethyl)-4-methylpentanoyl)-L-tryptophan methylamide
organism not stated, Comparative Toxicogenomics Database, MeSH C078131

Interactions in context:
- N-(2(R)-2-(hydroxamidocarbonylmethyl)-4-methylpentanoyl)-L-tryptophan methylamide inhibits the reaction [[neocuproine binds to Copper] which results in increased degradation of MMP2 protein modified form] (PMID 17680773)
- N-(2(R)-2-(hydroxamidocarbonylmethyl)-4-methylpentanoyl)-L-tryptophan methylamide inhibits the reaction [[Oxyquinoline binds to Copper] which results in increased degradation of MMP2 protein modified form] (PMID 17680773)
- N-(2(R)-2-(hydroxamidocarbonylmethyl)-4-methylpentanoyl)-L-tryptophan methylamide inhibits the reaction [[pyrrolidine dithiocarbamic acid binds to Copper] which results in increased degradation of MMP2 protein modified form] (PMID 17680773)
- N-(2(R)-2-(hydroxamidocarbonylmethyl)-4-methylpentanoyl)-L-tryptophan methylamide inhibits the reaction [4-aminophenylmercuriacetate results in increased secretion of MMP9 protein] (PMID 23525277)
